Relations of Homo sapiens AMN in Recon X, through Pathway Commons
These relations were computed from reaction records, so a cited paper may support only one of the underlying steps.

AMN controls transport of the chemical cobamamide.
AMN is in a complex with CBLIF; CUBN [PMID 14576052, 14681455, 30523278].